Transport systems of one family in the Transporter Classification Database (Putative transport proteins).

Uncharacterized protein of 549 aas and 8 TMSs.
  Example: uP of Litoreibacter arenae
  Protein: S9RRC9 - Uncharacterized protein - Litoreibacter arenae DSM 19593 - 8 TMS

Uncharacterized protein of 366 aas and 7 TMSs.
  Example: UP of Sinorhizobium fredii
  Protein: I3XGY5 - Putative transmembrane protein - Sinorhizobium fredii USDA 257 - 7 TMS

The entry described above is The Proteobacterial 8 TMS Membrane Protein (P8MP) Family (TC 9.B.193).